# PLA2G4A (Cytosolic phospholipase A2, P47712), Homo sapiens

Lipid metabolism enzyme curated in SwissLipids (SLP:000000565). Curated reactions: 18.

1. H2O + 1-octadecanoyl-2-(5Z,8Z,11Z,14Z-eicosatetraenoyl)-sn-glycero-3-phosphocholine => H+ + (5Z,8Z,11Z,14Z)-eicosatetraenoate + 1-octadecanoyl-sn-glycero-3-phosphocholine (RHEA:40520)
2. 1-hexadecanoyl-2-(5Z,8Z,11Z,14Z-eicosatetraenoyl)-sn-glycero-3-phosphocholine + H2O => 1-hexadecanoyl-sn-glycero-3-phosphocholine + H+ + (5Z,8Z,11Z,14Z)-eicosatetraenoate (RHEA:40428)
3. 1-hexadecanoyl-sn-glycero-3-phosphocholine + H2O => sn-glycerol 3-phosphate + hexadecanoate + H+ (RHEA:40436)
4. 1-octadecanoyl-2-(5Z,8Z,11Z,14Z-eicosatetraenoyl)-sn-glycero-3-phosphate + H2O => (5Z,8Z,11Z,14Z)-eicosatetraenoate + 1-octadecanoyl-sn-glycero-3-phosphate + H+ (RHEA:40452)
5. H2O + 1-O-hexadecyl-2-(5Z,8Z,11Z,14Z-eicosatetraenoyl)-sn-glycero-3-phosphocholine => 1-O-hexadecyl-sn-glycero-3-phosphocholine + H+ + (5Z,8Z,11Z,14Z)-eicosatetraenoate (RHEA:41068)
6. H2O + 1,2-di-(5Z,8Z,11Z,14Z-eicosatetraenoyl)-sn-glycero-3-phosphocholine => H+ + 1-(5Z,8Z,11Z,14Z-eicosatetraenoyl)-sn-glycero-3-phosphocholine + (5Z,8Z,11Z,14Z)-eicosatetraenoate (RHEA:41076)
7. 1-(5Z,8Z,11Z,14Z-eicosatetraenoyl)-2-hexadecanoyl-sn-glycero-3-phosphocholine + H2O => 1-(5Z,8Z,11Z,14Z-eicosatetraenoyl)-sn-glycero-3-phosphocholine + H+ + hexadecanoate (RHEA:41072)
8. 1-octadecanoyl-2-(9Z,12Z,15Z-octadecatrienoyl)-sn-glycero-3-phosphocholine + glycerol => 1-octadecanoyl-sn-glycero-3-phosphocholine + 1-alpha-linolenoylglycerol (RHEA:41088)
9. 1-octadecanoyl-2-(5Z,8Z,11Z,14Z-eicosatetraenoyl)-sn-glycero-3-phosphocholine + glycerol => 1-arachidonoylglycerol + 1-octadecanoyl-sn-glycero-3-phosphocholine (RHEA:41100)
10. 1,2-di-(9Z-octadecenoyl)-sn-glycero-3-phospho-(1'-sn-glycerol) + H2O => 1-(9Z-octadecenoyl)-sn-glycero-3-phospho-(1'-sn-glycerol) + H+ + (9Z)-octadecenoate (RHEA:41124)
11. H2O + 1-(5Z,8Z,11Z,14Z-eicosatetraenoyl)-2-O-hexadecyl-sn-glycero-3-phosphocholine => H+ + 2-hexadecyl-sn-glycero-3-phosphocholine + (5Z,8Z,11Z,14Z)-eicosatetraenoate (RHEA:41272)
12. H2O + 1-octadecanoyl-2-(9Z,12Z,15Z-octadecatrienoyl)-sn-glycero-3-phosphocholine => (9Z,12Z,15Z)-octadecatrienoate + H+ + 1-octadecanoyl-sn-glycero-3-phosphocholine (RHEA:41308)
13. H2O + 1-hexadecanoyl-2-(9Z,12Z-octadecadienoyl)-sn-glycero-3-phosphocholine => H+ + (9Z,12Z)-octadecadienoate + 1-hexadecanoyl-sn-glycero-3-phosphocholine (RHEA:40812)
14. 1 H2O + 1 2-[(11R)-hydroxy-(5Z,8Z,12E,14Z)-eicosatetraenoyl]-sn-glycero-3-phosphocholine => 1 choline alfoscerate + 1 (11R)-hydroxy-(5Z,8Z,12E,14Z)-eicosatetraenoate + 1 H+ (RHEA:53689)
15. 1 2-(prostaglandin E2)-sn-glycero-3-phosphocholine + 1 H2O => 1 Prostaglandin E2 + 1 choline alfoscerate + 1 H+ (RHEA:53693)
16. 1 H2O + 1 2-[(15R)-hydroxy-(5Z,8Z,11Z,13E)-eicosatetraenoyl]-sn-glycero-3-phosphocholine => 1 choline alfoscerate + 1 H+ + 1 (15R)-hydroxy-(5Z,8Z,11Z,13E)-eicosatetraenoate (RHEA:53697)
17. 1 2-[(15S)-hydroxy-(5Z,8Z,11Z,13E)-eicosatetraenoyl]-sn-glycero-3-phosphocholine + 1 H2O => 1 (15S)-hydroxy-(5Z,8Z,11Z,13E)-eicosatetraenoate + 1 H+ + 1 choline alfoscerate (RHEA:53701)
18. 1 H2O + 1 2-(prostaglandin E2)-sn-glycero-3-phosphoethanolamine => 1 Prostaglandin E2 + 1 sn-glycero-3-phosphoethanolamine + 1 H+ (RHEA:53705)